Relations of Homo sapiens PATL1 in PhosphoSitePlus, through Pathway Commons

PATL1 has its phosphorylation controlled by MTOR [PMID 15302935, 16964243, 17494752, 18669648, 19413330, 19651622 and 38 more].